Cellohexaose (cpd03719) in ModelSEED biochemistry

formula C36H62O31, charge 0, mass 990.0; SMILES O=C[C@H](O)[C@@H](O)[C@H](O[C@@H]1O[C@H](CO)[C@@H](O[C@@H]2O[C@H](CO)[C@@H](O[C@@H]3O[C@H](CO)[C@@H](O[C@@H]4O[C@H](CO)[C@@H](O[C@@H]5O[C@H](CO)[C@@H](O)[C@H](O)[C@H]5O)[C@H](O)[C@H]4O)[C@H](O)[C@H]3O)[C@H](O)[C@H]2O)[C@H](O)[C@H]1O)[C@H](O)CO; InChIKey DJMVHSOAUQHPSN-VXDFXQCISA-N

KEGG C06217, G01967; MetaCyc CPD-13238

Formed in:
- H2O + Celloheptaose <=> D-Glucose + Cellohexaose (rxn03487, EC 3.2.1.74)
- H2O + Celloheptaose <=> beta-D-Glucose + Cellohexaose (rxn15520, EC 3.2.1.74)
- H2O + Celloheptaose <=> Cellohexaose + alpha-D-Glucose (rxn15521, EC 3.2.1.74)
- H2O [inside] + ATP [inside] + Cellohexaose [outside] => ADP [inside] + Phosphate [inside] + H+ [inside] + Cellohexaose [inside] (rxn18513, EC 3.6.3.18)
- H2O [inside] + ATP [inside] + Cellohexaose [inside] => ADP [inside] + Phosphate [inside] + H+ [inside] + Cellohexaose [outside] (rxn18695, EC 3.6.3.42)
Consumed in:
- H2O + Cellohexaose => D-Glucose + Cellopentaose (rxn03488, EC 3.2.1.74)
- H2O + Cellohexaose <=> beta-D-Glucose + Cellopentaose (rxn15522, EC 3.2.1.74)
- H2O + Cellohexaose <=> Cellopentaose + alpha-D-Glucose (rxn15523, EC 3.2.1.74)